EC 2.3.1.30: serine O-acetyltransferase (BRENDA) (part 5 of 6)
Reaction: acetyl-CoA + L-serine = CoA + O-acetyl-L-serine

Subunits:
- cysteine synthase from Escherichia coli is a bienzyme complex comprised of serine acetyltransferase and O-acetylserine sulfhydrylase A. The C-terminus of SAT, Ile273, along with Glu268 and Asp271, is essential for complex formation; Escherichia coli [Zhao 2006]
- enzyme exists in a high-molecular weight enzyme complex with cysteine synthase; Brassica rapa subsp. chinensis [Nakamura 1988]
- homology modeling of the enzyme's three-dimensional structure using the protein structure 3P47A of the A-chain of Entamoeba histolytica CysE (refined at a resolution of 1.78 A) as template, the CysE protein possesses a left-handed-beta-helix domain, overview; Mycobacterium tuberculosis [Qiu 2017]
- x * 23770, sequence calculation, x * 30000, recombinant wild-type and mutant enzymes, SDS-PAGE; Mycobacterium tuberculosis [Qiu 2017]
- x * 26200, recombinant His-tagged enzyme, SDS-PAGE; Mycolicibacterium smegmatis [Qiu 2014]
- x * 294600, sequence calculation; Vitis vinifera [Tavares 2015]
- x * 30000, recombinant His-tagged enzyme, SDS-PAGE, x * 24600, about, sequence calculation; Mycobacterium tuberculosis [Qiu 2013]
- x * 30100, SDS-PAGE; Salmonella enterica subsp. enterica serovar Typhimurium [Baecker 1980]
- x * 31000, recombinant enzyme, SDS-PAGE; Cyanidioschyzon merolae [Toda 1998]
- x * 32000 recombinant enzyme, SDS-PAGE; Lacticaseibacillus casei [Bogicevic 2016]
- x * 32000-35000, SDS-PAGE; Escherichia coli, Arabidopsis thaliana [Murillo 1996]
- x * 323400, sequence calculation; Vitis vinifera [Tavares 2015]
- x * 323800, sequence calculation; Vitis vinifera [Tavares 2015]
- x * 33000, SDS-PAGE; Spinacia oleracea, Thermus thermophilus HB8, Allium cepa [Ruffet 1994, Kobayashi 2004, McManus 2005]
- x * 33000-36500, 3 recombinant isozymes, SDS-PAGE; Arabidopsis thaliana [Noji 1998]
- x * 34330, cytosolic isozyme, amino acid sequence determination; Pisum sativum [Ruffet 1995]
- x * 38400, amino acid sequence determination; Trypanosoma cruzi [Nozaki 2001]
- x * 42500, calculated from sequence; Glycine max [Liu 2006]
- x * 43737, native enzyme, amino acid sequence determination; Cyanidioschyzon merolae [Toda 1998]
- hexamer (enzyme CysE has a trimer-trimer interface, two trimers are stacked on each other in head-to-head position through hydrophobic interactions at the N-terminus); Klebsiella pneumoniae [Verma 2019a]
- hexamer (in dynamic light scattering and in crystal structure); Brucella abortus [Kumar 2014]
- monomer; Entamoeba histolytica [Hussain 2009]
- monomer (1 * 34400, SDS-PAGE); Entamoeba histolytica [Hussain 2009]
- monomer (1 * 34800, SDS-PAGE); Entamoeba histolytica [Hussain 2009]
- tetramer (2 * 34000, serine acetyltransferase + 2 * 36000, O-acetylserine (thiol) lyase, forming the cysteine synthase complex, SDS-PAGE); Arabidopsis thaliana [Droux 1998]
- tetramer (4 * 29261, ultracentrifugation, gel filtration, crystallographic data); Escherichia coli [Wigley 1990]
- trimer; Entamoeba histolytica [Kumar 2011]
- trimer (3 * x, predicted from homology modeling with Escherichia coli enzyme crystal structure); Entamoeba histolytica [Agarwal 2008]
- trimer (trimer in gel filtration); Brucella abortus [Kumar 2014]

Molecular weight:
- amino acid sequence alignment; Arabidopsis thaliana, Salmonella enterica subsp. enterica serovar Typhimurium [Wirtz 2001]
- amino acid sequence comparison; Pisum sativum [Ruffet 1995]
- multi-enzyme complex is formed between serine acetyltransferase and cysteine synthase possibly leading to metabolic channeling; Citrullus lanatus subsp. vulgaris [Saito 1995]
- 125000 Da (ultracentrifugation experiments); Escherichia coli [Wigley 1990]
- 145000 Da (gel filtration); Escherichia coli [Mino 2000]
- 160000 Da (gel filtration); Escherichia coli [Wigley 1990]
- 163000 Da (gel filtration); Salmonella enterica subsp. enterica serovar Typhimurium [Baecker 1980]
- 181000 Da (hexameric enzyme, gel filtration and dynamic light scattering); Brucella abortus [Kumar 2014]
- 2000000 Da (enzyme aggregate, gel filtration); Arabidopsis thaliana [Droux 1998]
- 24600 Da (x * 30000, recombinant His-tagged enzyme, SDS-PAGE, x * 24600, about, sequence calculation); Mycobacterium tuberculosis [Qiu 2013]
- 26200 Da (x * 26200, recombinant His-tagged enzyme, SDS-PAGE); Mycolicibacterium smegmatis [Qiu 2014]
- 29261 Da (4 * 29261, ultracentrifugation, gel filtration, crystallographic data); Escherichia coli [Wigley 1990]
- 294600 Da (x * 294600, sequence calculation); Vitis vinifera [Tavares 2015]
- 30000 Da (x * 30000, recombinant His-tagged enzyme, SDS-PAGE, x * 24600, about, sequence calculation); Mycobacterium tuberculosis [Qiu 2013]
- 300000 Da (cysteine synthase bienzyme complex, gel filtration); Arabidopsis thaliana [Droux 1998]
- 30100 Da (x * 30100, SDS-PAGE); Salmonella enterica subsp. enterica serovar Typhimurium [Baecker 1980]
- 31000 Da (x * 31000, recombinant enzyme, SDS-PAGE); Cyanidioschyzon merolae [Toda 1998]
- 32000 Da (x * 32000 recombinant enzyme, SDS-PAGE); Lacticaseibacillus casei [Bogicevic 2016]
- 323400 Da (x * 323400, sequence calculation); Vitis vinifera [Tavares 2015]
- 323800 Da (x * 323800, sequence calculation); Vitis vinifera [Tavares 2015]
- 33000 Da (x * 33000, SDS-PAGE); Spinacia oleracea, Thermus thermophilus HB8, Allium cepa [Ruffet 1994, Kobayashi 2004, McManus 2005]
- 34000 Da (2 * 34000, serine acetyltransferase + 2 * 36000, O-acetylserine (thiol) lyase, forming the cysteine synthase complex, SDS-PAGE); Arabidopsis thaliana [Droux 1998]
- 34330 Da (x * 34330, cytosolic isozyme, amino acid sequence determination); Pisum sativum [Ruffet 1995]
- 34400 Da (calculated from sequence, 305 amino acids); Entamoeba histolytica [Hussain 2009]
- 34800 Da (calculated from sequence, 311 amino acids); Entamoeba histolytica [Hussain 2009]
- 350000 Da (gel filtration); Brassica rapa subsp. chinensis [Nakamura 1988]
- 36000 Da (2 * 34000, serine acetyltransferase + 2 * 36000, O-acetylserine (thiol) lyase, forming the cysteine synthase complex, SDS-PAGE); Arabidopsis thaliana [Droux 1998]
- 37000 Da (SDS-PAGE, recombinant purified enzyme monomer with 2.6 kDa histidine tag); Entamoeba histolytica [Hussain 2009]
- 37400 Da (SDS-PAGE, recombinant purified enzyme monomer with 2.6 kDa histidine tag); Entamoeba histolytica [Hussain 2009]
- 37700 Da (calculated from sequence, 336 amino acids); Entamoeba histolytica [Hussain 2009]
- 38400 Da (x * 38400, amino acid sequence determination); Trypanosoma cruzi [Nozaki 2001]
- 40000 Da (SDS-PAGE, recombinant purified enzyme monomer with 2.6 kDa histidine tag); Entamoeba histolytica [Hussain 2009]
- 42500 Da (x * 42500, calculated from sequence); Glycine max [Liu 2006]
- 43737 Da (x * 43737, native enzyme, amino acid sequence determination); Cyanidioschyzon merolae [Toda 1998]
- 45000 Da (SDS-PAGE); Leishmania major [Marciano 2010]
- 450000-500000 Da (multienzyme complex of L-serine acetyltransferase and L-cysteine synthase, gel filtration); Citrullus lanatus subsp. vulgaris [Saito 1995]
- 83000 Da (trimeric enzyme, gel filtration); Brucella abortus [Kumar 2014]

pH optimum:
- 7.3 (assay at); Haemophilus influenzae, Glycine max [Guan 2008, Yi 2013]
- 7.4 (assay at); Lacticaseibacillus casei [Bogicevic 2016]
- 7.5 (assay at); Escherichia coli, Arabidopsis thaliana [Wirtz 2001, Mino 2000]
- 7.5 (recombinant enzyme); Mycobacterium tuberculosis, Staphylococcus aureus [Qiu 2013, Chen 2019]
- 7.5-8; Paracoccus denitrificans [Burnell 1977]
- 7.6 (assay at); Arabidopsis thaliana [Murillo 1996]
- 7.6-7.8; Escherichia coli [Kredich 1966]
- 7.6-8 (Tris-buffer); Citrullus lanatus subsp. vulgaris [Saito 1995]
- 7.8; Thermus thermophilus HB8 [Kobayashi 2004]
- 8 (assay at); Entamoeba histolytica, Brucella abortus, Streptomyces lavendulae, Klebsiella pneumoniae, Mycobacterium tuberculosis, Streptococcus pneumoniae [Kumar 2011, Kumar 2014, Oda 2013, Kumar 2013, Verma 2019a, Qiu 2017, Verma 2019b]
- 8-8.5; Spinacia oleracea [Ruffet 1994]
- 8.3-8.5; Phaseolus vulgaris [Smith 1971]
- 8.5 (assay at); Phaseolus vulgaris [Smith 1972]

pH range:
- 5-10 (50% of maximal activity at pH 5.0 and pH 10.0); Mycobacterium tuberculosis [Qiu 2013]
- 5-10 (over 40% of maximal activity within this range); Staphylococcus aureus [Chen 2019]

Temperature optimum:
- 22 °C (assay at); Arabidopsis thaliana [Murillo 1996]
- 22 °C (assay at room temperature); Glycine max [Yi 2013]
- 25 °C (assay at); Spinacia oleracea, Escherichia coli, Arabidopsis thaliana, Haemophilus influenzae, Lacticaseibacillus casei, Klebsiella pneumoniae, Streptococcus pneumoniae [Ruffet 1994, Wirtz 2001, Mino 2000, Guan 2008, Bogicevic 2016, Verma 2019a, Verma 2019b]
- 30 °C (assay at); Paracoccus denitrificans, Phaseolus vulgaris, Streptomyces lavendulae [Burnell 1977, Smith 1971, Smith 1972, Oda 2013]
- 37 °C (assay at); Mycobacterium tuberculosis [Qiu 2017]
- 37 °C (recombinant enzyme); Mycobacterium tuberculosis, Staphylococcus aureus [Qiu 2013, Chen 2019]
- 75 °C; Thermus thermophilus HB8 [Kobayashi 2004]

Temperature range:
- 15-70 °C; Spinacia oleracea [Ruffet 1994]
- 20-80 °C (50% of maximal activity at 20°C and 80°C); Mycobacterium tuberculosis [Qiu 2013]
- 20-80 °C (over 40% of maximal activity within this range); Staphylococcus aureus [Chen 2019]
- 45-80 °C (45°C: about 50% of maximal activity, 80°C: about 55% of maximal activity); Thermus thermophilus HB8 [Kobayashi 2004]

pI:
- 5.7 (predicted from sequence); Entamoeba histolytica [Hussain 2009]
- 5.99 (predicted from sequence); Entamoeba histolytica [Hussain 2009]
- 6.52 (calculation from nucleotide sequence); Allium cepa [McManus 2005]
- 6.63 (predicted from sequence); Entamoeba histolytica [Hussain 2009]
- 7.11 (sequence calculation); Mycobacterium tuberculosis [Qiu 2017]

Thermal stability:
- SAT DELTAC10 mutant, lacking 10 amino acid residues at the C-terminal end is inactivated after 12 h; Escherichia coli [Mino 2000]
- 50 °C (half-life: 25 min); Phaseolus vulgaris [Smith 1971]
- 60 °C (half-life: 2 min); Phaseolus vulgaris [Smith 1971]
- 80 °C (5 min, 50% loss of activity); Spinacia oleracea [Ruffet 1994]
- 90 °C (5 min, complete loss of activity); Spinacia oleracea [Ruffet 1994]

Storage:
- -20°C, 1 week, stable; Phaseolus vulgaris [Smith 1971]
- -20°C, stable for months; Salmonella enterica subsp. enterica serovar Typhimurium [Kredich 1971]
- -30°C or -80°C, 50 mM Tris-HCl, pH 8.0, 10-20% glycerol in small aliquots, fully active after more than 3 months; Entamoeba histolytica [Hussain 2009]
- 20°C, 0.4 M NaCl, 2 weeks, stable; Spinacia oleracea [Ruffet 1994]
- 2°C, 50% loss of activity after 1 week; Phaseolus vulgaris [Smith 1971]
- 4°C, the purified recombinant wild-type and mutant isozyme EhSAT1 proteins are stable over long storage; Entamoeba histolytica [Kumar 2013]
- 4°C, the purified recombinant wild-type and mutant isozyme EhSAT3 proteins are unstable due to protein aggregation over long storage; Entamoeba histolytica [Kumar 2013]
- 4°C, unstable; Salmonella enterica subsp. enterica serovar Typhimurium [Kredich 1971]

Crystal structure:
- crystal structure of serine acetyltransferase (SAT) isoform 1 at 1.77 A, in complex with its substrate serine at 1.59 A and inhibitor Cys at 1.78 A resolution is reported; Entamoeba histolytica [Kumar 2011]
- crystal structure of the enzyme with its inhibitor L-cysteine; Escherichia coli [Kai 2006]
- crystals of Haemophilus influenzae O-acetylserine sulfhydrylase (EC 2.5.1.47) in complex with the C-terminal 10-residue peptide of serine acetyltransferase are prepared under silicon oil by using the sitting drop method; Haemophilus influenzae [Huang 2005]
- hanging drop vapour diffusion method, 8-16% polyethylene glycol 1000, 10 mM Tris-HCl, pH 7.5, 2-4 weeks, room temperature, structure analysis; Escherichia coli [Wigley 1990]
- purified enzyme in apoform and complexed with L-serine and CoA, hanging drop vapor diffusion method, mixing of 0.005 ml of 10-20 mg/ml protein in 10 mM Tris, pH 8.0, 50 mM NaCl, and 5 mM 2-mercaptoethanol with 0.005 ml of reservoir solution, containing 1.8 M ammonium phosphate, 100 mM imidazole, pH 8.0, and equilibration ver 0.5 ml reservoir solution, 20°C, X-ray diffraction structure determination and analysis at 1.7-3.0 A resolution, method optimization; Glycine max [Yi 2013]
- purified His-tagged enzyme in complex with L-cysteine, mixing of 0.002 ml of 30 mg/ml protein in 20 mM Tris pH 8.0; 50 mM NaCl and 5% glycerol, with 0.0016 ml of reservoir solution with 400 nl 3% w/v trimethylamine N-oxide dehydrate additive and 25% ethylene glycol as precipitant, and equilibration against reservoir solution, 20°C, X-ray diffraction structure determination and analysis at 2.8 A resolution, molecular replacement using Escherichia coli CysE hexameric structure (PDB ID 1T3D) as a search model; Klebsiella pneumoniae [Verma 2019a]
- purified recombinant enzyme in apo state and in complex with coenzyme A, hanging drop vapour diffusion methd, mixing of 14 mg/ml protein in 50 mM Tris-HCl, pH 8.0, 150 mM NaCl, 5% glycerol, and 5 mM 2-mercaptoethanol with reservoir solution containing 7% w/v PEG 1000, 7% w/v PEG 3350, 5% v/v MPD, 0.12 methylene glycol, 0.1 M Tris-HCl, pH 7.4, and 50 mM MgCl2, 16°C, X-ray diffraction structure determination and analysis at 1.96 A and 1.87 A resolution, respectively; Brucella abortus [Kumar 2014]
- purified recombinant wild-type and mutant G52A-P55G enzymes, sitting drop vapor diffusion method, mixing of 0.001 ml of 10 mg/ml of protein in 20 mM Tris-HCl, pH 7.6, 0.2 M NaCl, 5 mM dithiothreitol, and 1 mM EDTA, with 0.001 ml of precipitant solution containing 0.1 M Tris-HCl, pH 7.5, 25% w/v PEG 4000, and 0.2 M ammonium acetate, 3 weeks, structure modeling, X-ray diffraction structure determination and analysis at 1.7-1.8 A resolution; Streptomyces lavendulae [Oda 2013]
- recombinant enzyme, crystals grew from 0.1 M MES, pH 6.6, 1ß% 2-methyl-2,3-pentanediol, 0.5 M sodium thiocyanate, 5.5 mM cysteine, and SeMet SAT (10 mg/ml) sitting drops, at 20°C within 7 days. 2.2 A crystal structure of the enzyme, which is s dimer of trimers in complex with cysteine; Escherichia coli [Pye 2004]
- vapor diffusion method. Crystal structure of Arabidopsis thaliana O-acetylserine aulfhydrylase bound with a peptide corresponding to the C-terminal 10 residues of Arabidopsis serine acetyltransferase (C10 peptide) at 2.9 A resolution; Arabidopsis thaliana [Francois 2006]
- X-ray crystallographic structure of the enzyme in binary complexes with cysteine and CoA and refined to resolutions of 1.85 and 2.0 A, respectively; Haemophilus influenzae [Johnson 2005]

Cloning:
- C-terminal deletion mutants, expression in Escherichia coli strain JM70; Escherichia coli [Mino 2000]
- cloning and DNA sequencing of 3 isozymes, complementation of Cys- mutant Escherichia coli strain JM39 with the 3 isozymes, sequence analysis of cytosolic isozyme; Pisum sativum [Ruffet 1995]
- construction of an inactivated mutant by targeted disruption of CysE gene for usage in complementation assays; Escherichia coli [Wirtz 2001]
- construction of cysE gene mutants by random PCR mutagenesis, expression in Escherichia coli cysteine auxotrophic strain JM39-8; Escherichia coli [Takagi 1999]
- cotyledon segments of seedlings of Ipomaea aquatica are transformed with Arabidopsis serine acetyltransferase and rice cysteine synthase genes under the control of the cauliflower mosaic virus 35S promoter. Simultaneous expression of serine acetyltransferase and cysteine synthase results in enhanced sulfate uptake and increased biomass in Ipomaea aquatica; Arabidopsis thaliana [Meerak 2006]
- expressed as a His-tagged fusion protein; Leishmania major [Marciano 2010]
- expression as glutathione-S-transferase fusion protein, amino acid sequence; Trypanosoma cruzi [Nozaki 2001]
- expression in Cys- Escherichia coli mutant and functional complementation, transient expression as GFP-fusion and beta-glucuronidase-fusion protein in plants; Spinacia oleracea [Noji 2001]
- expression in Escherichia coli; Escherichia coli, Arabidopsis thaliana, Glycine max [Pye 2004, Kawashima 2005, Chronis 2004]
- expression in Escherichia coli as a fusion protein with glutathione-S-transferase; Allium cepa [McManus 2005]
- expression in Escherichia coli SAT inactivated mutant; Arabidopsis thaliana [Wirtz 2001]
- expression in Escherichia coli, functional complementation of Escherichia coli cysA- mutant, DNA and amino acid sequence detemination; Aspergillus nidulans [Grynberg 2000]
- expression in inactivated Escherichia coli mutant, insensitive against inhibition by L-cysteine; Nicotiana tabacum [Wirtz 2003]
- expression in inactivated Escherichia coli mutant, unaltered L-cysteine sensitivity compared to wild-type; Nicotiana tabacum [Wirtz 2003]
- expression in Saccharomyces cerevisiae.Increase in cysteine production confers enhanced resistance against osmotic stress in the osmosensitive yeast strain; Beta vulgaris [Mulet 2004]
- expression in Salmonella typhimurium Cys- strain DW 18.1 from plasmid; Salmonella enterica subsp. enterica serovar Typhimurium [Leu 1994]
- expression of 3 isozymes SAT-m, SAT-p, SAT-c as GFP-fusion proteins in Arabidopsis thaliana; Arabidopsis thaliana [Noji 1998]
- expression of His-tagged protein encoded on gene cmSAT in Escherichia coli, functional complementation of SAT-deficient Escherichia coli strain JM15, DNA and amino acid sequence determination; Cyanidioschyzon merolae [Toda 1998]
- expression of mutant enzymes in Escherichia coli; Escherichia coli [Kai 2006]
- expression of SAT1 gene as glutathione-S-transferase fusion protein in Escherichia coli DH5alpha, complementation of serine acetyltransferase mutant Escherichia coli strain JM39, single copy gene, amino acid sequence determination; Arabidopsis thaliana [Murillo 1996]
- expression of wild-type and mutants in Escherichia coli; Arabidopsis thaliana, Citrullus lanatus subsp. vulgaris [Inoue 1999, Noji 2002]
- expression of wild-type and mutants in Escherichia coli SAT inactivated mutant as S-tagged protein; Arabidopsis thaliana [Wirtz 2001]
- gene cysE or MSMEG_5947, DNA and amino acid sequence determination and analysis, functional recombinant expression of His-tagged enzyme in Escherichia coli strain BL21(DE3); Mycolicibacterium smegmatis [Qiu 2014]
- gene cysE or Rv2335, DNA and amino acid sequence determination and analysis, recombinant expression of His-tagged enzyme in Escherichia coli strain BL21(DE3); Mycobacterium tuberculosis [Qiu 2013]
- gene cysE or SP_0589, recombinant expression of His-tagged enzyme in Escherichia coli strain codon optimized strain BL21(DE3)-RIL; Streptococcus pneumoniae [Verma 2019b]
- gene cysE, recombinant expression of C-terminally His-tagged in Escherichia coli strain BL21(DE3), subcloning in Escherichia coli strain NovaBlue using vector pET29b; Staphylococcus aureus [Chen 2019]
- gene cysE, recombinant expression of His6-tagged enzyme in Escherichia coli strain BL21(DE3); Klebsiella pneumoniae [Verma 2019a]
- gene cysE, recombinant overexpression of Arabidopsis thaliana AtSAT1 in Zea mays leaves lines OE1 and OE3 under control of the leaf bundle sheath cell-specific rbcS1 promoter resulting in 12fold higher SAT activity, increased S-assimilation in the leaves, and higher levels of storage protein mRNA and storage proteins, particularly the 10-kDa D-zein, during endosperm development. Quantitative RT-PCR expression analysis, the measured enzyme activity is a combination of endogenous SAT and that derived from expression of AtSAT1; Arabidopsis thaliana [Xiang 2018]
- gene CysE, sequence comparisons, recombinant expression of wild-type and mutant C-terminally His-tagged enzymes in Escherichia coli strain BL21(DE3); Mycobacterium tuberculosis [Qiu 2017]
- gene dcsE, recombinant expression of N-terminally His6-tagged enzyme in Escherichia coli strain BL21(DE3)pLysS; Streptomyces lavendulae [Oda 2013]
- gene FgSAT or FGSG_00186, DNA and amino acid sequence determination and analysisphylogenetic analysis and tree, real-time PCR expression analysis, genetic complementation of FgSAT deletion mutant; Fusarium graminearum [Fu 2014]
- gene LSEI 0479 lying upstream of cysK is predicted to encode a homoserine trans-succinylase (metA). The gene is cloned from Lactobacillus casei strain FAM18110, and recombinantly expressed in Escherichia coli strain BL21(DE3). The purified, recombinant protein does not acylate L-homoserine in vitro. Instead, it catalyzes the formation of O-acetyl serine from L-serine and acetyl-CoA. Furthermore, the plasmid expressing the Lactobacillus casei gene complements an Escherichia coli cysE mutant strain but not an Escherichia coli metA mutant. This clearly demonstrates that the gene annotated as metA in fact encodes the SAT function and should be annotated as cysE; Lacticaseibacillus casei [Bogicevic 2016]
- gene SAT1, recombinant expression of His-tagged wild-type and mutant enzymes in Escherichia coli strain BL21(DE3); Glycine max [Yi 2013]
- insertional inactivation of wild-type CysE gene from Escherichia coli C600; Escherichia coli [Wirtz 2003]
- isolation of cDNA clone from Citrullus vulgaris genetic library by complementation of a Cys- Escherichia coli strain JM 39/5, single copy gene, DNA and amino acid sequence determination; Citrullus lanatus subsp. vulgaris [Saito 1995]
- isozyme VvSERAT1-1, DNA and amino acid sequence determination and analysis, sequence comparisons, recombinant expression of GFP-tagged VvSERAT isozyme in Arabidopsis thaliana and in Vitis vinifera protoplasts with specific subcellular localization of the isozyme; Vitis vinifera [Tavares 2015]
- isozyme VvSERAT2-1, DNA and amino acid sequence determination and analysis, sequence comparisons, recombinant expression of GFP-tagged VvSERAT isozyme in Arabidopsis thaliana and in Vitis vinifera protoplasts with specific subcellular localization of the isozyme; Vitis vinifera [Tavares 2015]
- isozyme VvSERAT2-2, DNA and amino acid sequence determination and analysis, sequence comparisons, recombinant expression of GFP-tagged VvSERAT isozyme in Arabidopsis thaliana and in Vitis vinifera protoplasts with specific subcellular localization of the isozyme; Vitis vinifera [Tavares 2015]
- isozyme VvSERAT3-1, DNA and amino acid sequence determination and analysis, sequence comparisons, recombinant expression of GFP-tagged VvSERAT isozyme in Arabidopsis thaliana and in Vitis vinifera protoplasts with specific subcellular localization of the isozyme; Vitis vinifera [Tavares 2015]
- nickel and cobalt resistance engineered in Escherichia coli by overexpression of serine acetyltransferase from the nickel hyperaccumulator plant Thlaspi goesingense; Noccaea goesingensis [Freeman 2005]
- overexpression; Escherichia coli [Hindson 2003a]
- overexpression in Escherichia coli; Arabidopsis thaliana, Thermus thermophilus HB8 [Droux 1998, Kobayashi 2004]
- overexpression in Escherichia coli, construction of an expression vector which increases the expression to 17% of the soluble cell protein; Escherichia coli [Wigley 1990]
- overexpression of 3 isozymes SAT-m, SAT-p, SAT-c in Escherichia coli BL21 (DE3); Arabidopsis thaliana [Noji 1998]
- PCR-amplification, expression of histidine tagged gene in Escherichia coli BL21 (DE3) pLysS, heat shock transformed; Entamoeba histolytica [Hussain 2009]
- PCR-amplification, plasmid transferred to Agrobacterium tumefaciens Ag10 for transfection of Lupinus angustifolius (cultivar Kalya); Arabidopsis thaliana [Tabe 2010]
- recombinant expression; Brucella abortus [Kumar 2014]

References:
[Burnell 1977] Burnell, J.N.; Whatley, F.R. Sulphur metabolism in Paracoccus denitrificans. Purification, properties and regulation of serine transacetylase, O-acetylserine sulphydrylase and beta-cystathionase (1977), Biochim. Biophys. Acta, 481, 246-265.
[Kredich 1966] Kredich, N.M.; Tomkins, G.M. The enzymic synthesis of L-cysteine in Escherichia coli and Salmonella typhimurium (1966), J. Biol. Chem., 241, 4955-4965.
[Smith 1971] Smith, I.K.; Thompson, J.F. Purification and characterization of L-serine transacetylase and O-acetyl-L-serine sulfhydrylase from kidney bean seedlings (Phaseolus vulgaris) (1971), Biochim. Biophys. Acta, 227, 288-295.
[Smith 1972] Smith, I.K. Studies of L-cysteine biosynthetic enzymes in Phaseolus vulgaris L. (1972), Plant Physiol., 50, 477-479.
[Nakamura 1988] Nakamura, K.; Hayama, A.; Masada, M.; Fukushima, K.; Tamura, G. Purification and some properties of plant serine acetyltransferase (1988), Plant Cell Physiol., 29, 689-693.
[Kredich 1971] Kredich, N.M.; Becker, M.A. Cysteine biosynthesis: serine transacetylase and O-acetylserine sulfhydrylase (Salmonella typhimurium) (1971), Methods Enzymol., 17, 459-470.
[Wigley 1990] Wigley, D.B.; Derrick, J.P.; Shaw, W.V. The serine acetyltransferase from Escherichia coli. Over-expression, purification and preliminary crystallographic analysis (1990), FEBS Lett., 277, 267-271.
[Baecker 1980] Baecker, P.A.; Wedding, R.T. Purification of serine acetyltransferase, a component of a multienzyme complex, by immunoadsorption and selective dissociation of the complex (1980), Anal. Biochem., 102, 16-21.
[Ruffet 1994] Ruffet, M.L.; Droux, M.; Douce, R. Purification and kinetic properties of serine acetyltransferase free of O-acetylserine(thiol)lyase from spinach chloroplasts (1994), Plant Physiol., 104, 597-604.
[Leu 1994] Leu, L.S.; Cook, P.F. Kinetic mechanism of serine transacetylase from Salmonella typhimurium (1994), Biochemistry, 33, 2667-2671.
[Saito 1995] Saito, K.; Yokoyama, H.; Noji, M.; Murakoshi, I. Molecular cloning and characterization of a plant serine acetyltransferase playing a regulatory role in cysteine biosynthesis from watermelon (1995), J. Biol. Chem., 270, 16321-16326.
[Murillo 1996] Murillo, M.; Fogilia, R.; Diller, A.; Lee, S.; Leustek, T. Serine acetyltransferase from Arabidopsis thaliana can functionally complement the cysteine requirement of a cysE mutant strain of Escherichia coli (1996), Cell. Mol. Biol. Res., 41, 425-433.
[Ruffet 1995] Ruffet, M.L.; Lebrun, M.; Droux, M.; Douce, R. Subcellular distribution of serine acetyltransferase from Pisum sativum and characterization of an Arabidopsis thaliana putative cytosolic isoform (1995), Eur. J. Biochem., 227, 500-509.
[Noji 1998] Noji, M.; Inoue, K.; Kimura, N.; Gouda, A.; Saito, K. Isoform-dependent differences in feedback regulation and subcellular localization of serine acetyltransferase involved in cysteine biosynthesis from Arabidopsis thaliana (1998), J. Biol. Chem., 273, 32739-32745.
[Droux 1998] Droux, M.; Ruffet, M.L.; Douce, R.; Job, D. Interactions between serine acetyltransferase and O-acetylserine (thiol) lyase in higher plants. Structural and kinetic properties of the free and bound enzymes (1998), Eur. J. Biochem., 255, 235-245.
[Toda 1998] Toda, K.; Takano, H.; Miyagishima, S.y.; Kuroiwa, H.; Kuroiwa, T. Characterization of a chloroplast isoform of serine acetyltransferase from the thermo-acidiphilic red alga Cyanidioschyzon merolae (1998), Biochim. Biophys. Acta, 1403, 72-84.
[Inoue 1999] Inoue, K.; Noji, M.; Saito, K. Determination of the sites required for the allosteric inhibition of serine acetyltransferase by L-cysteine in plants (1999), Eur. J. Biochem., 266, 220-227.
[Grynberg 2000] Grynberg, M.; Topczewski, J.; Godzik, A.; Paszewski, A. The Aspergillus nidulans cysA gene encodes a novel type of serine O-acetyltransferase which is homologous to homoserine O-acetyltransferases (2000), Microbiology, 146, 2695-2703.
[Takagi 1999] Takagi, H.; Kobayashi, C.; Kobayashi, S.I.; Nakamori, S. PCR random mutagenesis into Escherichia coli serine acetyltransferase: isolation of the mutant enzymes that cause overproduction of L-cysteine and L-cystine due to the desensitization to feedback inhibition (1999), FEBS Lett., 452, 323-327.
[Noji 2001] Noji, M.; Takagi, Y.; Kimura, N.; Inoue, K.; Saito, M.; Horikoshi, M.; Saito, F.; Takahashi, H.; Saito, K. Serine acetyltransferase involved in cysteine biosynthesis from spinach: molecular cloning, characterization and expression analysis of cDNA encoding a plastidic isoform (2001), Plant Cell Physiol., 42, 627-634.
[Nozaki 2001] Nozaki, T.; Shigeta, Y.; Saito-Nakano, Y.; Imada, M.; Kruger, W.D. Characterization of transsulfuration and cysteine biosynthetic pathways in the protozoan hemoflagellate, Trypanosoma cruzi. Isolation and molecular characterization of cystathionine b-synthase and serine acetyltransferase from Trypanosoma (2001), J. Biol. Chem., 276, 6516-6523.
[Wirtz 2001] Wirtz, M.; Berkowitz, O.; Droux, M.; Hell, R. The cysteine synthase complex from plants: mitochondrial serine acetyltransferase from Arabidopsis thaliana carries a bifunctional domain for catalysis and protein-protein interaction (2001), Eur. J. Biochem., 268, 686-693.
[Noji 2002] Noji, M.; Saito, K. Molecular and biochemical analysis of serine acetyltransferase and cysteine synthase towards sulfur metabolic engineering in plants (2002), Amino Acids, 22, 231-243.
[Wirtz 2003] Wirtz, M.; Hell, R. Production of cysteine for bacterial and plant biotechnology: Application of cysteine feedback-insensitive isoforms of serine acetyltransferase (2003), Amino Acids, 24, 195-203.
[Mino 2000] Mino, K.; Hiraoka, K.; Imamura, K.; Sakiyama, T.; Eisaki, N.; Matsuyama, A.; Nakanishi, K. Characteristics of serine acetyltransferase from Escherichia coli deleting different lengths of amino acid residues from the C-terminus (2000), Biosci. Biotechnol. Biochem., 64, 1874-1880.
[Hindson 2003a] Hindson, V.J.; Shaw, W.V. Random-order ternary complex reaction mechanism of serine acetyltransferase from Escherichia coli (2003), Biochemistry, 42, 3113-3119.
[Kobayashi 2004] Kobayashi, S.; Masui, R.; Yokoyama, S.; Kuramitsu, S.; Takagi, H. A novel metal-activated L-serine O-acetyltransferase from Thermus thermophilus HB8 (2004), J. Biochem., 136, 629-634.
[Pye 2004] Pye, V.E.; Tingey, A.P.; Robson, R.L.; Moody, P.C. The structure and mechanism of serine acetyltransferase from Escherichia coli (2004), J. Biol. Chem., 279, 40729-40736.
[McManus 2005] McManus, M.T.; Leung, S.; Lambert, A.; Scott, R.W.; Pither-Joyce, M.; Chen, B.; McCallum, J. Molecular and biochemical characterisation of a serine acetyltransferase of onion, Allium cepa (L.) (2005), Phytochemistry, 66, 1407-1416.
[Kawashima 2005] Kawashima, C.G.; Berkowitz, O.; Hell, R.; Noji, M.; Saito, K. Characterization and expression analysis of a serine acetyltransferase gene family involved in a key step of the sulfur assimilation pathway in Arabidopsis (2005), Plant Physiol., 137, 220-230.
[Chronis 2004] Chronis, D.; Krishnan, H.B. Sulfur assimilation in soybean (Glycine max [L.] Merr.): molecular cloning and characterization of a cytosolic isoform of serine acetyltransferase (2004), Planta, 218, 417-426.
[Mulet 2004] Mulet, J.M.; Alemany, B.; Ros, R.; Calvete, J.J.; Serrano, R. Expression of a plant serine O-acetyltransferase in Saccharomyces cerevisiae confers osmotic tolerance and creates an alternative pathway for cysteine biosynthesis (2004), Yeast, 21, 303-312.
[Huang 2005] Huang, B.; Vetting, M.W.; Roderick, S.L. The active site of O-acetylserine sulfhydrylase is the anchor point for bienzyme complex formation with serine acetyltransferase (2005), J. Bacteriol., 187, 3201-3205.
[Freeman 2005] Freeman, J.L.; Persans, M.W.; Nieman, K.; Salt, D.E. Nickel and cobalt resistance engineered in Escherichia coli by overexpression of serine acetyltransferase from the nickel hyperaccumulator plant Thlaspi goesingense (2005), Appl. Environ. Microbiol., 71, 8627-8633.
[Johnson 2005] Johnson, C.M.; Roderick, S.L.; Cook, P.F. The serine acetyltransferase reaction: acetyl transfer from an acylpantothenyl donor to an alcohol (2005), Arch. Biochem. Biophys., 433, 85-95.
[Zhao 2006] Zhao, C.; Moriga, Y.; Feng, B.; Kumada, Y.; Imanaka, H.; Imamura, K.; Nakanishi, K. On the interaction site of serine acetyltransferase in the cysteine synthase complex from Escherichia coli (2006), Biochem. Biophys. Res. Commun., 341, 911-916.
[Liu 2006] Liu, F.; Yoo, B.C.; Lee, J.Y.; Pan, W.; Harmon, A.C. Calcium-regulated phosphorylation of soybean serine acetyltransferase in response to oxidative stress (2006), J. Biol. Chem., 281, 27405-27415.
[Meerak 2006] Meerak, J.; Akaracharanya, A.; Leepipatpiboon, N.; Chadchawan, S.; Kaothien-Nakayama, P.; Shinmyo, A.; Sano, H. Simultaneous expression of serine acetyltransferase and cysteine synthase results in enhanced sulfate uptake and increased biomass in Ipomaea aquatica (2006), Plant Biotechnol., 23, 185-189.
[Francois 2006] Francois, J.A.; Kumaran, S.; Jez, J.M. Structural basis for interaction of O-acetylserine sulfhydrylase and serine acetyltransferase in the Arabidopsis cysteine synthase complex (2006), Plant Cell, 18, 3647-3655.
[Kai 2006] Kai, Y.; Kashiwagi, T.; Ishikawa, K.; Ziyatdinov, M.K.; Redkina, E.I.; Kiriukhin, M.Y.; Gusyatiner, M.M.; Kobayashi, S.; Takagi, H.; Suzuki, E. Engineering of Escherichia coli L-serine O-acetyltransferase on the basis of crystal structure: desensitization to feedback inhibition by L-cysteine (2006), Protein Eng. Des. Sel., 19, 163-167.
[Guan 2008] Guan, R.; Roderick, S.L.; Huang, B.; Cook, P.F. Roles of histidines 154 and 189 and aspartate 139 in the active site of serine acetyltransferase from Haemophilus influenzae (2008), Biochemistry, 47, 6322-6328.
[Agarwal 2008] Agarwal, S.; Jain, R.; Bhattacharya, A.; Azam, A. Inhibitors of Escherichia coli serine acetyltransferase block proliferation of Entamoeba histolytica trophozoites (2008), Int. J. Parasitol., 38, 137-141.
[Tabe 2010] Tabe, L.; Wirtz, M.; Molvig, L.; Droux, M.; Hell, R. Overexpression of serine acetlytransferase produced large increases in O-acetylserine and free cysteine in developing seeds of a grain legume (2010), J. Exp. Bot., 61, 721-733.
[Hussain 2009] Hussain, S.; Ali, V.; Jeelani, G.; Nozaki, T. Isoform-dependent feedback regulation of serine O-acetyltransferase isoenzymes involved in L-cysteine biosynthesis of Entamoeba histolytica (2009), Mol. Biochem. Parasitol., 163, 39-47.
[Kumar 2011] Kumar, S.; Raj, I.; Nagpal, I.; Subbarao, N.; Gourinath, S. Structural and biochemical studies of serine acetyltransferase reveal why the parasite Entamoeba histolytica cannot form a cysteine synthase complex (2011), J. Biol. Chem., 286, 12533-12541.
[Marciano 2010] Marciano, D.; Santana, M.; Mantilla, B.S.; Silber, A.M.; Marino-Buslje, C.; Nowicki, C. Biochemical characterization of serine acetyltransferase and cysteine desulfhydrase from Leishmania major (2010), Mol. Biochem. Parasitol., 173, 170-174.
[Kumar 2014] Kumar, S.; Kumar, N.; Alam, N.; Gourinath, S. Crystal structure of serine acetyl transferase from Brucella abortus and its complex with coenzyme A (2014), Biochim. Biophys. Acta, 1844, 1741-1748.
[Bogicevic 2016] Bogicevic, B.; Berthoud, H.; Portmann, R.; Bavan, T.; Meile, L.; Irmler, S. Cysteine biosynthesis in Lactobacillus casei: identification and characterization of a serine acetyltransferase (2016), FEMS Microbiol. Lett., 363, fnw012.
[Tavares 2015] Tavares, S.; Wirtz, M.; Beier, M.P.; Bogs, J.; Hell, R.; Amancio, S. Characterization of the serine acetyltransferase gene family of Vitis vinifera uncovers differences in regulation of OAS synthesis in woody plants (2015), Front. Plant Sci., 6, 74.
[Qiu 2013] Qiu, J.; Wang, D.; Ma, Y.; Jiang, T.; Xin, Y. Identification and characterization of serine acetyltransferase encoded by the Mycobacterium tuberculosis Rv2335 gene (2013), Int. J. Mol. Med., 31, 1229-1233.
[Oda 2013] Oda, K.; Matoba, Y.; Kumagai, T.; Noda, M.; Sugiyama, M. Crystallographic study to determine the substrate specificity of an L-serine-acetylating enzyme found in the D-cycloserine biosynthetic pathway (2013), J. Bacteriol., 195, 1741-1749.
[Qiu 2014] Qiu, J.; Ma, Y.; Owusu, L.; Jiang, T.; Xin, Y. Functional analysis of serine acetyltransferase from Mycobacterium smegmatis (2014), J. Basic Microbiol., 54, 670-677.
[Yi 2013] Yi, H.; Dey, S.; Kumaran, S.; Lee, S.G.; Krishnan, H.B.; Jez, J.M. Structure of soybean serine acetyltransferase and formation of the cysteine regulatory complex as a molecular chaperone (2013), J. Biol. Chem., 288, 36463-36472.
[Kumar 2013] Kumar, S.; Mazumder, M.; Dharavath, S.; Gourinath, S. Single residue mutation in active site of serine acetyltransferase isoform 3 from Entamoeba histolytica assists in partial regaining of feedback inhibition by cysteine (2013), PLoS ONE, 8, e55932.
[Fu 2014] Fu, J.; Zhang, X.; Chen, X.; Yin, Y.; Ma, Z. Serine O-acetyltransferase is important, but not essential for cysteine-methionine synthesis in Fusarium graminearum (2014), World J. Microbiol. Biotechnol., 30, 1219-1228.
[Verma 2019a] Verma, D.; Gupta, S.; Saxena, R.; Kaur, P.; R, R.; Srivastava, S.; Gupta, V. Allosteric inhibition and kinetic characterization of Klebsiella pneumoniae CysE an emerging drug target (2019), Int. J. Biol. Macromol., 151, 1240-1249 .
[Chen 2019] Chen, C.; Yan, Q.; Tao, M.; Shi, H.; Han, X.; Jia, L.; Huang, Y.; Zhao, L.; Wang, C.; Ma, X.; Ma, Y. Characterization of serine acetyltransferase (CysE) from methicillin-resistant Staphylococcus aureus and inhibitory effect of two natural products on CysE (2019), Microb. Pathog., 131, 218-226 .
[Qiu 2017] Qiu, J.; Zang, S.; Ma, Y.; Owusu, L.; Zhou, L.; Jiang, T.; Xin, Y. Homology modeling and identification of amino acids involved in the catalytic process of Mycobacterium tuberculosis serine acetyltransferase (2017), Mol. Med. Rep., 15, 1343-1347 .
[Xiang 2018] Xiang, X.; Wu, Y.; Planta, J.; Messing, J.; Leustek, T. Overexpression of serine acetyltransferase in maize leaves increases seed-specific methionine-rich zeins (2018), Plant Biotechnol. J., 16, 1057-1067 .
[Verma 2019b] Verma, D.; Antil, M.; Gupta, V. Recombinant production of active Streptococcus pneumoniae CysE in E. coli facilitated by codon optimized BL21(DE3)-RIL and detergent (2019), Prep. Biochem. Biotechnol., 49, 368-374 .